Automatic matches of the figure's words to Homo sapiens gene names (unchecked): PNPT1, TAC1, CMPK2

Caption: Potential fate of extracellular 8-oxodG and 8-oxoGua via metabolic salvage pathways. Neither 8-oxodG nor 8-oxodGMP can be phosphorylated because they are not substrates for deoxynucleoside kinase or guanylate kinase, respectively. Therefore, the alternative pathway discussed by Hah et al. () relies on degradation of extracellular 8-oxodG to 8-oxoGua, perhaps by purine nucleoside phosphorylase (PNP). 6-Hydroxypurine phosphoribosyltransferase (HGPRTase) can catalyze the formation of 8-oxoGMP, providing a route for the oxidized moiety, via nucleoside-phosphate kinase (NPK) and nucleoside-diphosphate kinase (NDK), to be incorporated into RNA. In this model, ribonucleoside-diphosphate reductase (RDR) is responsible for the conversion of 8-oxoGua-containing ribonucleotides to deoxyribonucleotide equivalents. NDK then catalyses the phosphorylation of 8-oxodGDP to 8-oxoGTP, a substrate for DNA polymerases, for incorporation into DNA. Potential sources of extracellular 8-oxodG and 8-oxoGua (diet, cell death, DNA repair) are indicated, contributions from which may have profound implications for the cell and for our understanding of the true meaning of the measurement of these biomarkers of oxidative stress.
Paper: 8-Oxo-deoxyguanosine: Reduce, reuse, recycle?. Marcus S. Cooke, et al. Proc Natl Acad Sci U S A. 2007 Aug 21;104(34):13535-13536. PMC1959413, Fig. 2
Pathway figure: Potential fate of extracellular 8-oxodG and 8-oxoGua via metabolic salvage pathways
